Gp5 (MGI:MGI:1096363)
Organism: Mus musculus
Type: Gene Ontology causal activity model

Annotated activities:
- Gp5 has collagen binding [direct assay: PMID 11493449]
- Gp5 acts causally upstream of or within negative regulation of platelet activation [mutant phenotype: PMID 10557321]
- Gp5 acts causally upstream of or within cell-matrix adhesion [mutant phenotype: PMID 11493449]
Other statements:
- Gp5 (located in cell surface) [sequence orthology: GO_REF:0000008]